GABARAPL2 (Homo sapiens): relations recorded in PhosphoSitePlus

GABARAPL2 has its phosphorylation controlled by TBK1 [PMID 31709703].